Organism: Homo sapiens
Source: UniProt tissue, tissue

Members (3):
1. SLITRK1, SLITRK2, SLITRK3

Category: Gangliogliomas